STK16 (serine/threonine kinase 16)
Signalling relations curated in SPIKE. Organism: Homo sapiens.

- Interacts with: HNF4A (Y2H) [PMID 17145710, 17353931]; SNRK (Y2H) [PMID 17145710, 17353931]; SNURF (IP) [PMID 17353931]; KCTD17 (IP) [PMID 16189514]; CNTF (Y2H) [PMID 17145710, 17353931]; MBP (IP) [PMID 16713569]; TGIF1 (Y2H) [PMID 17145710, 17353931]; ADAMTSL4 (IP) [PMID 16189514]; VHL (Y2H) [PMID 17145710, 17353931]; IKBKE (Y2H) [PMID 17145710, 17353931]; SNRPN (Y2H) [PMID 17145710, 17353931]; PASK (Y2H) [PMID 17145710, 17353931]; MKKS (Y2H) [PMID 17145710, 17353931]; MELK (Y2H) [PMID 17145710, 17353931]; RPIA (IP) [PMID 16189514]; ICA1 (Y2H) [PMID 17145710, 17353931]; ROCK2 (Y2H) [PMID 17145710, 17353931]; EXT2 (Y2H) [PMID 17145710, 17353931]